Protein: LTA4H (leukotriene A4 hydrolase)
Species: Homo sapiens
Database: PhosphoSitePlus regulatory sites
Protein type: EC 3.3.2.6; Hydrolase; Lipid Metabolism - arachidonic acid
UniProt: P09960

Modified sites with a known effect (1):
- S416 phosphorylation: KAYVEKFsYKSITTD | domain Peptidase_M1 | function: enzymatic activity, inhibited | note: This phosphorylation and consequent enzymatic activity inhibition have not been observed in lung carcinoma cell line | PMID 9395533
